TMC1: pathway-derived functional interactions
Reactome functional interaction network. Organism: Homo sapiens.

TMC1 is acted on by [activation] OTOG, OTOGL, STRC.
TMC1 is functionally linked, without direction, to [same complex] CAPZA1, CAPZA2, CAPZB, CASK, CDH23, CIB2, CLIC5, EPB41L1, EPB41L3, EPS8, EPS8L2, ESPN, ESPNL, EZR, FSCN2, GRXCR1, GRXCR2, GSN, LHFPL5, MPP1, MSN, MYH9, MYO15A, MYO1C, MYO3A, MYO3B, MYO7A, PCDH15, PJVK, PLS1, RDX, RIPOR2, SPTAN1, SPTBN1, TMIE, TPRN, TRIOBP, TWF1, TWF2, USH1C, USH1G, WHRN, XIRP2.